# RhaR regulon

Organism: Saccharopolyspora erythraea NRRL 2338
Source: RegPrecise 3
Regulator type: Transcription factor
Regulation mode: repressor
Size: 6 genes in 4 operons
Method: comparative genomics reconstruction; positions are relative to the first gene's start codon

Regulated operons:
Operon rhaR
  Site: GTCGTGAATCGTTTTACATC at -45 (score 4.8)
  rhaR (SACE_5204): Transcriptional regulator of rhamnose utilization, LacI family
Operon rhaY
  Site: TGCCTGTAACGTTTCATCCA at -43 (score 4.9)
  rhaY (SACE_5203): Predicted L-rhamnose permease RhaY
Operon rhaY
  Site: GCTATAAATCGTTTCACAGG at -116 (score 4.7)
  rhaY (SACE_4106): Predicted L-rhamnose permease RhaY
Operon rhaI-rhaEW-rhaB
  Site: CCTGTGAAACGATTTATAGC at -328 (score 4.7)
  rhaI (SACE_4105): Predicted L-rhamnose isomerase RhaI (EC 5.3.1.14)
  rhaEW (SACE_4104): Predicted rhamnulose-1-phosphate aldolase (EC 4.1.2.19) / Predicted lactaldehyde dehydrogenase (EC 1.2.1.22)
  rhaB (SACE_4103): Rhamnulokinase (EC 2.7.1.5)

Biological process: Rhamnose utilization
Effector: Rhamnose
Regulator family: LacI
Regulator locus tag: SACE_5204
Regulog: RhaR - Frankineae/Propionibacterineae/Pseudonocardiaceae
